Compound: Chloramphenicol
KEGG compound C00918

[Properties]
- Formula: C11H12Cl2N2O5
- Exact mass: 322.0123
- Mol weight: 323.13

[Reactions]
- Acetyl-CoA + Chloramphenicol <=> CoA + Chloramphenicol 3-acetate (R03065, EC 2.3.1.28)
- alpha-N-Dichloroacetyl-p-aminophenylserinol + Reduced acceptor + 2 Oxygen <=> Chloramphenicol + Acceptor + 2 H2O (R12674, EC 1.14.99.67)

[Classification]
- Compounds with biological roles > Antibiotics > Others > Aromatic compounds
- Prodrugs [br08324.html]

[Comment]
- Same as: D00104

[Cross-references]
- CAS: 56-75-7
- PubChem: 4172
- ChEBI: 17698
- PDB-CCD: CLM[PDBj]
- J-GLOBAL: J2.802I
